Formaldehyde + Mycothiol <=> S-(Hydroxymethyl)mycothiol
KEGG reaction R10302

## Equation
Formaldehyde + Mycothiol <=> S-(Hydroxymethyl)mycothiol

## Compounds
Formaldehyde (C00067, CH2O)
Mycothiol (C06717, C17H30N2O12S)
S-(Hydroxymethyl)mycothiol (C18235, C18H32N2O13S)

## Substrate-product pairs
Mycothiol / S-(Hydroxymethyl)mycothiol (RC00069)
Formaldehyde / S-(Hydroxymethyl)mycothiol (RC01707)

## Comment
spontaneous
